Pathway: L-valine biosynthesis
Organism: Streptococcus suis (strain 05ZYH33)

Class: Amino-acid biosynthesis

Sub-pathway: L-valine from pyruvate
Step 2 of 4: Ketol-acid reductoisomerase (NADP(+)), gene ilvC (SSU05_1886), UniProt A4VXL3, EC 1.1.1.86
  (2R)-2,3-dihydroxy-3-methylbutanoate + NADP(+) = (2S)-2-acetolactate + NADPH + H(+) [RHEA:22068]
  (2R,3R)-2,3-dihydroxy-3-methylpentanoate + NADP(+) = (S)-2-ethyl-2-hydroxy-3-oxobutanoate + NADPH + H(+) [RHEA:13493]
  Cofactors: Mg(2+)
  Function: Involved in the biosynthesis of branched-chain amino acids (BCAA). Catalyzes an alkyl-migration followed by a ketol-acid reduction of (S)-2-acetolactate (S2AL) to yield (R)-2,3-dihydroxy-isovalerate. In the isomerase reaction, S2AL is rearranged via a Mg-dependent methyl migration to produce 3-hydroxy-3-methyl-2-ketobutyrate (HMKB). In the reductase reaction, this 2-ketoacid undergoes a metal-dependent reduction by NADPH to yield (R)-2,3-dihydroxy-isovalerate.
  Evidence for the pathway: by sequence model
Step 3 of 4: Dihydroxy-acid dehydratase, gene ilvD (SSU05_1892), UniProt A4VXL9, EC 4.2.1.9
  (2R)-2,3-dihydroxy-3-methylbutanoate => 3-methyl-2-oxobutanoate + H2O [RHEA:24809]
  (2R,3R)-2,3-dihydroxy-3-methylpentanoate => (S)-3-methyl-2-oxopentanoate + H2O [RHEA:27694]
  Cofactors: [2Fe-2S] cluster, Mg(2+)
  Evidence for the pathway: by sequence model
